Text mining of the figure suggests these Homo sapiens genes: IL17F, IL17A, TLR4

Caption: CD4(+) T cells play a critical role during MTB infection by regulating the immune response and mediating host protection. Th1 and Th17 cells are the main effector CD4(+) T cells. Th1 cells contribute to tuberculosis protection by secreting IFN-γ and activating the antimycobacterial reaction in macrophages. Th17 cells are interleukin (IL)-17-producing CD4+ T cells with implications in inducing neutrophilic inflammation and mediate tissue damage. Antimicrobial inflammatory response primarily begins through the initial sensing of different pathogen-associated molecular patterns by the pattern recognition receptors of the host. Amongst the innate immune receptors, Toll-like receptors (TLRs) have the unique capacity to sense the initial infection and are the most potent inducers of the immune responses. Toll-like receptor 4 (TLR4) is the main receptor mediating the signals responsible for the production of IL-17A induced by MTB. The deficiency of TLR4 inhibits Th17 cell differentiation by suppressing the Signal Transducer and Activator of Transcription 3 (STAT3) pathway and promoting Th1 cell differentiation by enhancing the STAT1 pathway. As shown in , microRNA-146a (miR-146a) is also involved in the host immune response to MTB infection by acting as a negative feedback regulator of the TLR/NF-kB pathway and potentially participating in regulating IL-17 expression by targeting the 3′-untranslated region (UTR) of the TRAF6 and the IRAK-1 genes. The activation of innate immunity receptors via a pathogen induces the up-regulation of miR-146a expression and will in turn exert a negative feedback on TLR4, leading to an inhibition of Th17 pathway molecules and pro-inflammatory cytokines (IL-17A, IL-17F, IL-6 and TNF-α) and an attenuation of the inflammatory effect of Th17 cells.
Paper: Genetic polymorphisms of IL-17A, IL-17F, TLR4 and miR-146a in association with the risk of pulmonary tuberculosis. Min Wang, et al. Sci Rep. 2016;6:28586. PMC4919632, F1
Pathway figure: CD4(+) T cells play a critical role during MTB infection by regulating the immune response and mediating host protection
